Organism: Yersinia pseudotuberculosis serotype O:3 (strain YPIII)

Sub-pathway: L-seryl-tRNA(Sec) from L-serine and tRNA(Sec)
Step 1 of 1: Serine--tRNA ligase, gene serS (YPK_2681), UniProt B1JRF0, EC 6.1.1.11
  tRNA(Ser) + L-serine + ATP = L-seryl-tRNA(Ser) + AMP + diphosphate + H(+) [RHEA:12292]
  tRNA(Sec) + L-serine + ATP = L-seryl-tRNA(Sec) + AMP + diphosphate + H(+) [RHEA:42580]
  Location: Cytoplasm
  Function: Catalyzes the attachment of serine to tRNA(Ser). Is also able to aminoacylate tRNA(Sec) with serine, to form the misacylated tRNA L-seryl-tRNA(Sec), which will be further converted into selenocysteinyl-tRNA(Sec).
  Evidence for the pathway: by sequence model

Sub-pathway: selenocysteinyl-tRNA(Sec) from L-seryl-tRNA(Sec) (bacterial route)
Step 1 of 1: L-seryl-tRNA(Sec) selenium transferase, gene selA (YPK_0042), UniProt B1JH26, EC 2.9.1.1
  L-seryl-tRNA(Sec) + selenophosphate + H(+) = L-selenocysteinyl-tRNA(Sec) + phosphate [RHEA:22728]
  Cofactors: pyridoxal 5'-phosphate
  Location: Cytoplasm
  Evidence for the pathway: by sequence model

Pathway: selenocysteinyl-tRNA(Sec) biosynthesis (aminoacyl-trna biosynthesis) in Yersinia pseudotuberculosis serotype O:3 (strain YPIII).
